Relations of Homo sapiens WNT8A in Comparative Toxicogenomics Database, through Pathway Commons
This database curates links between chemicals and genes. Its gene-to-gene pairs are inferred by rule, often only because both genes are linked to the same chemical, so the cited papers may not show a direct effect.

WNT8A has its expression controlled by NOG [PMID 27188386].
WNT8A is affected by 5-fluorouracil [PMID 24737281]; Arsenic [PMID 25304211]; carbamazepine [PMID 25979313]; dorsomorphin [PMID 27188386]; entinostat [PMID 26272509, 27188386]; panobinostat [PMID 27188386]; paracetamol [PMID 26690555]; valproic acid [PMID 24935251].